Relations of Homo sapiens DOCK1 in PhosphoSitePlus, through Pathway Commons

DOCK1 has its phosphorylation controlled by PRKACA [PMID 23728337, 25468898].